Enzyme: GDP-perosamine N-formyltransferase
EC 2.1.2.14
Class: Transferases > Transferring one-carbon groups > Hydroxymethyl-, formyl- and related transferases
Systematic name: 10-formyltetrahydrofolate:GDP-alpha-D-perosamine N-formyltransferase
Also called: wbkC (gene name)

[Reaction]
* 10-formyltetrahydrofolate + GDP-alpha-D-perosamine = tetrahydrofolate + GDP-N-formyl-alpha-D-perosamine

[Reactions in KEGG]
* 10-Formyltetrahydrofolate + GDP-4-amino-4,6-dideoxy-alpha-D-mannose <=> Tetrahydrofolate + GDP-N-formyl-alpha-D-perosamine (R12790)

[Substrates]
* 10-formyltetrahydrofolate; GDP-alpha-D-perosamine

[Products]
* tetrahydrofolate; GDP-N-formyl-alpha-D-perosamine

[Pathways]
* O-Antigen nucleotide sugar biosynthesis (map00541)
* Metabolic pathways (map01100)

[Comment]
* The enzyme, characterized from the bacterium Brucella melitensis, synthesizes a building block of the O antigen produced by Brucella species.

[Orthologs]
* GDP-perosamine N-formyltransferase (wbkC, K00607)

[History]
* EC 2.1.2.14 created 2021

[References]
* Godfroid F et al. Genetic organisation of the lipopolysaccharide O-antigen biosynthesis region of brucella melitensis 16M (wbk). Res Microbiol 151:655-68 (2000) PMID:11081580
* Riegert AS et al. Biochemical Characterization of WbkC, an N-Formyltransferase from Brucella melitensis. Biochemistry 56:3657-3668 (2017) PMID:28636341
